SynGO synapse annotation of RPL30
GO-CAM causal activity model. Organism: Homo sapiens.
Rationale: The authors isolated hPSD from neocortical biopsies of nine adults (Supplementary Table 1 and Supplementary Fig. 1a) and performed proteomic profiling using LC-MS/MS to comprehensively identify a total of 1,461 proteins (total hPSD), 748 of which were detected in all three replicates (consensus hPSD, used for all subsequent analysis, except where explicitly stated otherwise; Supplementary Table 2).. Experimental description: Subspecies, age or other: not specified.
Gene products: RPL30

Annotated activities:
1. activity of RPL30 [PMID 21170055]
   occurs in: postsynaptic density (part of brain) [PMID 21170055]

2. activity of RPL30 [PMID 21170055]
   occurs in: postsynaptic density (part of neocortex) [PMID 21170055]